# Pharmacological chaperone of amenable GLA mutation
KEGG network element N10016, Homo sapiens
Type: Drug target

## Definition
Migalastat -> GLA*

## Steps
1. Migalastat (Migalastat hydrochloride (JAN/USAN)) activates GLA*.

## Variants
2717v2  GLA mutation, migalastat amenable

## Perturbants
D05031  Migalastat hydrochloride

## Genes
GLA; galactosidase alpha (GeneID 2717)
